EC 1.1.1.85: 3-isopropylmalate dehydrogenase (BRENDA) (part 6 of 8)
Reaction: (2R,3S)-3-isopropylmalate + NAD+ = (2S)-2-isopropyl-3-oxosuccinate + NADH + H+

Variants (continued):
- V126S (the mutation decreases the KM value of DL-3-isopropylmalate at 60°C in comparison to wild-type); Thermus thermophilus [Suzuki 2002]
- V126T (the mutation decreases the KM value of DL-3-isopropylmalate at 60°C in comparison to wild-type); Thermus thermophilus [Suzuki 2002]
- V181T (site-directed mutagenesis, exchange of a residue for that of ancestral mutants, the mutant shows decreased thermal stability compared to the wild-type enzyme, the mutant shows decreased thermal stability compared to the wild-type enzyme); Thermus thermophilus [Watanabe 2006a]
- V181T site-directed mutagenesis, exchange of a cofactor binding residue to the residue of the ancestral mutant, the mutant shows increased thermal stability compared to the wild-type enzyme; Thermus thermophilus [Watanabe 2006b]
- V181T/P324T/A335E (site-directed mutagenesis, exchange of residues for those of ancestral mutants, the mutant highly shows increased thermal stability compared to the wild-type enzyme, the mutant shows decreased thermal stability compared to the wild-type enzyme); Thermus thermophilus [Watanabe 2006a]
- V235A (the mutant shows reduced catalytic efficiency compared to the wild type enzyme); Arabidopsis thaliana [Lee 2016]
- V61I (site-directed mutagenesis, exchange of a residue for that of ancestral mutants, the mutant shows slightly increased catalytic efficiency with NAD+ compared to the wild-type enzyme); Thermus thermophilus [Watanabe 2006a]
- V61I site-directed mutagenesis, exchange of a cofactor binding residue to the residue of the ancestral mutant, the mutant shows decreased thermal stability compared to the wild-type enzyme; Thermus thermophilus [Watanabe 2006b]
- W152F (site-directed mutagenesis, the W152F mutation causes a significant decrease in the amplitude of only the slow part of refolding, without influencing the amplitude of the burst part, the mutant shows an altered tertiary structure compared to the wild-type enzyme conformation); Thermus thermophilus [Graczer 2009]
- W152F/W195F (site-directed mutagenesis, the W152F mutation causes a significant decrease in the amplitude of only the slow part of refolding, without influencing the amplitude of the burst part, the mutant shows an altered tertiary structure compared to the wild-type enzyme conformation); Thermus thermophilus [Graczer 2009]
- W77F/W152F (site-directed mutagenesis, the W152F mutation causes a significant decrease in the amplitude of only the slow part of refolding, without influencing the amplitude of the burst part, the mutant shows an altered tertiary structure compared to the wild-type enzyme conformation); Thermus thermophilus [Graczer 2009]
- Y139A (the mutant retains 2.9% of the catalytic activity of the wild type enzyme); Thermus thermophilus [Graczer 2016]
- Y181A (the mutant shows strongly reduced catalytic efficiency compared to the wild type enzyme); Arabidopsis thaliana [Lee 2016]
- Y181F (the mutant shows reduced catalytic efficiency compared to the wild type enzyme); Arabidopsis thaliana [Lee 2016]
- Y181H (the mutant shows reduced catalytic efficiency compared to the wild type enzyme); Arabidopsis thaliana [Lee 2016]
- Y282L (Tm-value of mutant enzyme is 0.3°C lower than Tm-value of wild-type enzyme); Sulfurisphaera tokodaii [Miyazaki 2001]
- Y309H (random mutagenesis, the mutation alters the Km values for NAD+ and/or the kcat value, the mutant shows reduced thermostability compared to the wild-type enzyme); Sulfurisphaera tokodaii [Sasaki 2008]

Subunits:
- 2 * 39808, calculation from nucleotide sequence; Weizmannia coagulans [Sekiguchi 1986b]
- 3 * or 4 * 36000, SDS-PAGE; Sulfolobus sp. [Yoda 1995]
- enzyme structure scheme, domain motions, overview; Escherichia coli [Hajdu 2009]
- three-dimensional structure comparison, overview; Escherichia coli [Kalinina 2006]
- three-dimensional structure of IPMDH, analysis of subunit-subunit interactions, overview; Vibrio sp., Escherichia coli, Thermus thermophilus [Graczer 2009]
- dimer; Thermus thermophilus, Saccharomyces cerevisiae, Bacillus subtilis [Hamasawa 1987, Ohkuri 2007, Kotsuka 1996, Sharma 2020]
- dimer (2 * 35000, sedimentation equilibrium centrifugation after treatment with mercaptoethanol and 6 M guanidine-HCl); Salmonella enterica subsp. enterica serovar Typhimurium [Parsons 1970, Parsons 1969]
- dimer (2 * 35000-40000, SDS-PAGE); Thermus thermophilus [Yamada 1990, Dean 1995]
- dimer (2 * 38000, SDS-PAGE); Acidithiobacillus ferrooxidans [Kawaguchi 1993]
- dimer (2 * 38700, nucleotide sequence analysis); Cyberlindnera jadinii [Hamasawa 1987]
- dimer (2 * 39085, enzyme exists in a dynamic monomer-dimer equilibrium, calculation from nucleotide sequence); Saccharomyces cerevisiae [Kohlhaw 1988]
- dimer (2 * 43000-45000, enzyme exists in a dynamic monomer-dimer equilibrium, SDS-PAGE); Saccharomyces cerevisiae [Kohlhaw 1988, Hsu 1980]
- dimer (2 * 44000, monomer-dimer equilibrium in aqueous solution, SDS-PAGE); Weizmannia coagulans [Sekiguchi 1984]
- dimer (3 * 36000, or 4 * 360000, SDS-PAGE); Sulfolobus sp. [Yoda 1995]
- dimer (ancIPMDH-IQ); synthetic construct [Furukawa 2020]
- dimer (predominantly a dimer, but a small elution peak corresponding to a tetramer is observed); synthetic construct [Furukawa 2020]
- dimer (the van der Waals volume of an amino acid residue at the hydrophobic subunit interface is an important factor for the stability of the subunit-subunit interface); Bacillus subtilis [Ohkuri 2003]
- homodimer; Thermus thermophilus [Akanuma 2019]
- homodimer (2 * 73300, sequence calculation); Thermus thermophilus [Graczer 2009]
- homodimer (2 * 76960, sequence calculation); Vibrio sp. [Graczer 2009]
- homodimer (2 * 78780, sequence calculation); Escherichia coli [Graczer 2009]
- homotetramer (4 * 36500, SDS-PAGE); Sulfolobus acidocaldarius [Takahashi 2016]
- monomer; Thermus thermophilus [Sharma 2020]
- monomer (1 * 39085, enzyme exists in a dynamic monomer-dimer equilibrium, calculation from nucleotide sequence); Saccharomyces cerevisiae [Kohlhaw 1988]
- monomer (1 * 43000-45000, enzyme exists in a dynamic monomer-dimer equilibrium, SDS-PAGE); Saccharomyces cerevisiae [Kohlhaw 1988, Hsu 1980]
- More three-dimensional structure analysis of wild-type and mutant enzymes; Thermus thermophilus [Watanabe 2006b]
- tetramer; Sulfurisphaera tokodaii [Sasaki 2008]
- tetramer (4 * 37000, SDS-PAGE, 4 * 36832, calculated); Sulfurisphaera tokodaii [Suzuki 1997]
- tetramer (or trimer, 4* 36000, SDS-PAGE); Sulfolobus sp. [Yoda 1995]
- trimer (3 * 36000, or 4 * 360000, SDS-PAGE); Sulfolobus sp. [Yoda 1995]
- trimer (or tetramer, 3* 36000, SDS-PAGE); Sulfolobus sp. [Yoda 1995]

Molecular weight:
- 110000 Da (gel filtration); Sulfolobus sp. [Yoda 1995]
- 130000 Da (gel filtration); Sulfolobus acidocaldarius [Takahashi 2016]
- 136000 Da (sedimentation equilibrium analysis); Sulfurisphaera tokodaii [Suzuki 1997]
- 35000 Da (2 * 35000, sedimentation equilibrium centrifugation after treatment with mercaptoethanol and 6 M guanidine-HCl); Salmonella enterica subsp. enterica serovar Typhimurium [Parsons 1970, Parsons 1969]
- 36000 Da (3 * 36000, or 4 * 360000, SDS-PAGE); Sulfolobus sp. [Yoda 1995]
- 36000 Da (3 * or 4 * 36000, SDS-PAGE); Sulfolobus sp. [Yoda 1995]
- 360000 Da (3 * 36000, or 4 * 360000, SDS-PAGE); Sulfolobus sp. [Yoda 1995]
- 36500 Da (4 * 36500, SDS-PAGE); Sulfolobus acidocaldarius [Takahashi 2016]
- 36832 Da (4 * 37000, SDS-PAGE, 4 * 36832, calculated); Sulfurisphaera tokodaii [Suzuki 1997]
- 37000 Da (4 * 37000, SDS-PAGE, 4 * 36832, calculated); Sulfurisphaera tokodaii [Suzuki 1997]
- 38000 Da (2 * 38000, SDS-PAGE); Acidithiobacillus ferrooxidans [Kawaguchi 1993]
- 38700 Da (2 * 38700, nucleotide sequence analysis); Cyberlindnera jadinii [Hamasawa 1987]
- 39085 Da (1 * 39085, enzyme exists in a dynamic monomer-dimer equilibrium, calculation from nucleotide sequence); Saccharomyces cerevisiae [Kohlhaw 1988]
- 39085 Da (2 * 39085, enzyme exists in a dynamic monomer-dimer equilibrium, calculation from nucleotide sequence); Saccharomyces cerevisiae [Kohlhaw 1988]
- 39808 Da (2 * 39808, calculation from nucleotide sequence); Weizmannia coagulans [Sekiguchi 1986b]
- 40000 Da (SDS-PAGE); Methanocaldococcus jannaschii [Drevland 2007]
- 44000 Da (2 * 44000, monomer-dimer equilibrium in aqueous solution, SDS-PAGE); Weizmannia coagulans [Sekiguchi 1984]
- 50000 Da (gel filtration); Pseudomonas aeruginosa [Rabin 1969]
- 58000 Da (gel filtration); Acidithiobacillus ferrooxidans [Kawaguchi 1993]
- 68000 Da (monomer-dimer equilibrium in aqueous solution, gel filtration); Weizmannia coagulans [Sekiguchi 1984]
- 70000 Da (equilibrium sedimentation); Salmonella enterica subsp. enterica serovar Typhimurium [Parsons 1970, Parsons 1969]
- 72000 Da (gel filtration); Saccharomyces cerevisiae [Hsu 1980]
- 73000 Da (equilibrium sedimentation); Acidithiobacillus ferrooxidans [Kawaguchi 1993]
- 73300 Da (2 * 73300, sequence calculation); Thermus thermophilus [Graczer 2009]
- 73300 Da (SDS-PAGE); Thermus thermophilus [Graczer 2007]
- 76960 Da (2 * 76960, sequence calculation); Vibrio sp. [Graczer 2009]
- 78780 Da (2 * 78780, sequence calculation); Escherichia coli [Graczer 2009]
- 90000 Da (gel electrophoresis); Weizmannia coagulans [Sekiguchi 1984]

pH optimum:
- 7 (assay at); Sulfolobus sp. [Yoda 1995]
- 7.2 (at 75°C, in presence of K+); Thermus thermophilus [Yamada 1990]
- 7.5 (assay at); Sulfurisphaera tokodaii [Sasaki 2008]
- 7.5-8.5; Sulfolobus sp. [Yoda 1995]
- 7.6; Escherichia coli, Thermus thermophilus [Wallon 1997b, Graczer 2007]
- 7.6 (assay at); Thermus thermophilus, Bacillus subtilis, Vibrio sp., Escherichia coli [Watanabe 2006a, Ohkuri 2007, Graczer 2009, Hajdu 2009]
- 7.8 (assay at); Thermus thermophilus [Nango 2009]
- 8 (assay at); Thermus thermophilus [Suzuki 2010]
- 8.9-10.1; Saccharomyces cerevisiae [Kohlhaw 1988]
- 9; Weizmannia coagulans, Saccharomyces cerevisiae, Acidithiobacillus ferrooxidans [Sekiguchi 1984, Hsu 1980, Kawaguchi 1993]
- 9 (75°C, without K+); Thermus thermophilus [Yamada 1990]
- 9-9.5; Salmonella enterica subsp. enterica serovar Typhimurium [Parsons 1970, Parsons 1969]
- 9.5; Saccharomyces cerevisiae, Salmonella enterica subsp. enterica serovar Typhimurium [Hsu 1980, Burns 1963]

pH range:
- 7.5-11.5 (about 75% of maximal activity at pH 7.5 and 11.5); Saccharomyces cerevisiae [Hsu 1980]
- 8-10.1 (pH 8.0: 75% of maximal activity, pH 8.9-10.1: optimum); Saccharomyces cerevisiae [Kohlhaw 1988]

Temperature optimum:
- reaction temperature dependence, overview; Escherichia coli [Hajdu 2009]
- 20 °C (assay at); Shewanella oneidensis [Kasahara 2009]
- 37 °C (assay at); Thermus thermophilus [Suzuki 2010]
- 40 °C (assay at); Bacillus subtilis [Ohkuri 2007]
- 50 assay at; Thermus thermophilus [Watanabe 2006b]
- 50-55 °C; Shewanella oneidensis, Shewanella benthica [Hamajima 2014]
- 55 °C (assay at); Sulfolobus sp. [Yoda 1995]
- 60 °C; Acidithiobacillus ferrooxidans [Kawaguchi 1993]
- 60 °C (assay at); Thermus thermophilus [Nango 2009]
- 70 °C; Escherichia coli [Wallon 1997b]
- 70 °C (assay at); Thermus thermophilus [Watanabe 2006a]
- 70-80 °C; Thermus thermophilus [Tanaka 1981]
- 75 °C; Sulfolobus sp. [Yoda 1995]
- 75 °C (ancIPMDH-IQ); synthetic construct [Furukawa 2020]
- 77 °C (acIPMDH-ML); synthetic construct [Furukawa 2020]
- 80 °C; Thermus thermophilus [Tanaka 1981, Wallon 1997b]
- 95 °C; Sulfurisphaera tokodaii [Sasaki 2008]
- 95 °C (Tm-value of mutant enzyme Y282L is 95.7°C); Sulfurisphaera tokodaii [Miyazaki 2001]
- 96 °C (Tm-value of wild-type enzyme is 96°C. Tm-value of mutant enzyme K152R is 95.6°C. Tm-value of mutant enzyme (M91L/I95L/K152R/G154A/A259S/F261P/Y282L) is 96.4°C); Sulfurisphaera tokodaii [Miyazaki 2001]
- 97 °C (Tm-value of mutant enzyme A259S/F261P is 97.1°C); Sulfurisphaera tokodaii [Miyazaki 2001]
- 97 °C (Tm-value of mutant enzyme K152R/G154A is 97.2°C); Sulfurisphaera tokodaii [Miyazaki 2001]
- 98 °C (Tm-value of mutant enzyme G154A is 97.9°C); Sulfurisphaera tokodaii [Miyazaki 2001]
- 99 °C (Tm-value of mutant enzyme M91L/I95L is 99.2°C); Sulfurisphaera tokodaii [Miyazaki 2001]
- 99 °C (t1/2: 3.67 min (wild-type enzyme), 5.52 min (mutant enzyme M91L/I95L), 6.56 min (K152R/G154A mutant enzyme), 5.72 min (K152R mutant enzyme), 7.13 min (G154A mutant enzyme), 4.79 min (A259S/F261P mutant enzyme), 3.79 min (Y282L mutant enzyme), 6.5 min (M91L/I95L/K152R/G154A/A259S/F261P/Y282L mutant enzyme)); Sulfurisphaera tokodaii [Miyazaki 2001]

Temperature range:
- 20-40 °C (the van t Hoff plot of Km IPM shows sigmoid-like transition within this range); Escherichia coli [Hajdu 2009]
- 25-50 °C (although the ancestral IPMDHs (ancIPMDH-IQ and ancIPMDH-ML) are slightly less catalytically active relative to the mesophilic IPMDHs, they are more active than the thermophilic IPMDH at temperatures ranging from 25 to 50°C. ancIPMDH-IQ and ancIPMDH-ML functioned optimally at 70-80°C and maintain, respectively, 7% and 4% of their maximum activities at 25°C); synthetic construct [Furukawa 2020]
- 25-95 °C (2% of maximal activity at 25°C, maximal activity at 95°C); Sulfurisphaera tokodaii [Sasaki 2008]
- 40-80 °C (40°C: about 45% of maximal activity, 80°C: about 85% of maximal activity); Escherichia coli [Wallon 1997b]

pI:
- 6.9 (isoelectric focusing); Sulfolobus sp. [Yoda 1995]

pH stability:
- 5.5-7.5 (stable if stored concentrated); Salmonella enterica subsp. enterica serovar Typhimurium [Parsons 1970]
- 8.3 (5 min, half-life at 0°C and at 23°C is 5 min); Saccharomyces cerevisiae [Hsu 1980]

Thermal stability:
- APS IPMDH denatures significantly at temperatures above 60°C and completely and irreversible loses activity at 70°C within 1 min, Teq: 67°C; Alvinella pompejana [Lee 2008]
- The thermal denaturation processes of wild-type and mutant enzymes are irreversible under the conditions used. Mutant M256F shows two-phase denaturation curve. The hydrophobic interactions at the subunit interface are critically important for the thermostability of dimeric enzyme.; Bacillus subtilis [Ohkuri 2003]
- all mutant Bs3-isopropylmalateDHs and the wild-type enzyme are irreversibly inactivated by heat treatments. A linear correlation between thermal stability and hydrophobicity exists for those 3-isopropylmalateDHs containing position 253 residues with hydrophobic side chains; Bacillus subtilis [Ohkuri 2007]
- high concentrations of KCl considerably protect the enzyme from irreversible thermal denaturation; Thermus thermophilus [Yamada 1990]
- mutant enzyme L204F shows higher thermostability compared to wild-type enzyme, denaturation rates at 68°C and 70°C are slower for the mutant enzyme than for wild-type enzyme; Thermus thermophilus [Aoshima 1997]
- pH 8.3, half-life: 5 min; Saccharomyces cerevisiae [Hsu 1980]
- thermostabilization by LiCl, NaCl, KCl and to a lesser degree with RbCl, NH4Cl and CsCl; Weizmannia coagulans [Sekiguchi 1984]
- time-dependent denaturation-renaturation experiments on IPMDH are presented. Unfolding occurs in a single first-order step with half-times of 1 h. The binding of Mn*IPM (the manganese complex of 3-isopropylmalate) markedly reduces the rates of unfolding. Refolding is a two-step or multistep first-order process involving an inactive intermediate. The restoration of the native structure and reactivation take place with a half-time of a few min; Thermus thermophilus [Graczer 2007]
- two ancestral sequences of 3-isopropylmalate dehydrogenase (ancIPMDH-IQ and ancIPMDH-ML) are designed by an ancestral sequence reconstruction technique based on a phylogenetic analysis of extant homologous amino acid sequences. Genes encoding the designed sequences were artificially synthesized and expressed in Escherichia coli. The reconstructed enzymes were found to be slightly more thermally stable than the extant thermophilic homologue from Thermus thermophilus; synthetic construct [Furukawa 2020]
- 23 °C (pH 8.3, half-life: 5 min, essentially full protection against inactivation is provided by either 20% v/v glycerol or by simultaneous presence of Mn2+ and dithiothreitol, Mn2+ and beta-isopropylmalate or Mn2+ and alpha-ketoisocaproate); Saccharomyces cerevisiae [Hsu 1980]
- 50 °C (thermal stability curves of wild-type and mutant enzymes at pH 7.6 in presence of 0.5 mM EDTA, overview); Thermus thermophilus [Watanabe 2006a]
- 60 °C (5 min, 92% loss of activity in absence of NaCl, 6% loss of activity in presence of 1.5 M NaCl); Weizmannia coagulans [Sekiguchi 1984]
- 61 °C (midpoint of thermal unfolding curve, mutant enzyme A172D); Thermus thermophilus [Qu 2001]
- 63 °C (midpoint of irreversible denaturation); Escherichia coli [Wallon 1997b]
- 64 °C; Thermus thermophilus [Wallon 1997b]
- 64 °C (10 min, 50% inactivation); Escherichia coli [Wallon 1997b]
- 64 °C (midpoint of thermal unfolding curve, mutant enzyme A172G); Thermus thermophilus [Qu 2001]
- 65 °C (midpoint of thermal unfolding curve, mutant enzyme A172V); Thermus thermophilus [Qu 2001]
- 66 °C (midpoint of thermal unfolding curve, mutant enzyme A172I and A172E); Thermus thermophilus [Qu 2001]
- 67 °C (midpoint of thermal unfolding curve, mutant enzyme A172L and A172F); Thermus thermophilus [Qu 2001]
- 70 °C (10 min, 40% loss of activity); Acidithiobacillus ferrooxidans [Kawaguchi 1993]
- 79 °C (midpoint of irreversible denaturation); Thermus thermophilus [Wallon 1997b]
- 82 °C (10 min, 50% inactivation, mutant enzyme A31G/G43A/A709G); Thermus thermophilus [Suzuki 2001]
- 83 °C (10 min, 50% inactivation); Thermus thermophilus [Wallon 1997b]
- 85 °C (10 min, 50% inactivation, mutant enzyme G43A); Thermus thermophilus [Suzuki 2001]
- 87 °C (10 min, 50% inactivation, wild-type enzyme, mutant enzyme C275T and mutant enzyme G376A); Thermus thermophilus [Suzuki 2001]
- 87 °C (clear correlation was observed between the hyrophobicity and the thermostability of the enzyme); Thermus thermophilus [Qu 2001]
- 87 °C (denaturation temperature is higher than 87°C); Thermus thermophilus [Yamada 1990]
- 87 °C (the extended hydrogen bonds within the beta-sheet are the major reason for the decreased thermostability of G240A); Thermus thermophilus [Moriyma 1995]
- 87 °C (the thermophilic IMPDH was succesfully stabilized by replacing Ala172 with more hydrophobic residues like Glu, Asn and Gln without significant change in the enzymatic activity); Thermus thermophilus [Aoshima 1997]
- 88 °C (Tm-value, ancIPMDH-IQ); synthetic construct [Furukawa 2020]
- 90 °C (Tm-value, ancIPMDH-ML); synthetic construct [Furukawa 2020]
- 97 °C (Tm-value); Sulfolobus sp. [Yoda 1995]
- 97 °C (melting temperature); Sulfolobus sp. [Yoda 1995]
- 97 °C (pH 7.0, 50% inactivation); Sulfolobus sp. [Yoda 1995]

Stability:
- at pH 7.6, the enzyme from Shewanella oneidensis is slightly more stable against hydrostatic pressure than the enzyme from Shewanella benthica, contrary to the physiological pressures of their normal environments. Pressure unfolding of these enzymes (IPMDHs) follows a two-state unfolding model between a native dimer and two unfolded monomers, and the dimer structure is pressure-tolerant up to 200 MPa; Shewanella benthica [Ohmae 2018]
- at pH 7.6, the enzyme from Shewanella oneidensis is slightly more stable against hydrostatic pressure than the enzyme from Shewanella benthica, contrary to the physiological pressures of their normal environments. Pressure unfolding of these enzymes (IPMDHs) follows a two-state unfolding model between a native dimer and two unfolded monomers, and the dimer structure is pressure-tolerant up to 200 MPa. The pressure-dependent activity does not originate from structural perturbations such as unfolding or dimer dissociation; Shewanella oneidensis [Ohmae 2018]
- complete loss of activity in presence of 4 M urea; Thermus thermophilus [Yamada 1990]
- dilute solutions, 1 mg/ml or less, precipitate upon thawing; Salmonella enterica subsp. enterica serovar Typhimurium [Parsons 1970]
- higher thermal stability of the dimer as compared to monomer. B24-B24' is the major contributor to maintaining subunit-subunit interaction at 64°C; Thermus thermophilus [Sharma 2020]
- in contrast to 3-isopropylmalate dehydrogenase from other sources, K+ and Na+ are not essential for stability of the Sulfolobus enzyme; Sulfolobus sp. [Yoda 1995]
- K+ does not stabilize the enzyme; Sulfolobus sp. [Yoda 1995]
- slow inactivation occurs in presence of relatively high concentrations of EDTA, 0.01 M; Salmonella enterica subsp. enterica serovar Typhimurium [Parsons 1970]

Storage:
- -20°C, pH 5.5-7.5, fully active; Salmonella enterica subsp. enterica serovar Typhimurium [Parsons 1970]
- -20°C, stable for at least 6 months when frozen quickly, 40% inactivation when frozen slowly; Thermus thermophilus [Yamada 1990]
- 20-23°C, 0.1 M potassium phosphate buffer, pH 6.9, 1.5 mM ammonium sulfate, 20% v/v glycerol, 0.03% NaN3, stable for 2 weeks, thereafter gradual loss of activity; Saccharomyces cerevisiae [Kohlhaw 1988]
- 4°C , 50 mM potassium phosphate buffer pH 7.6, 0.5 mM EDTA, 6 months, stable; Thermus thermophilus [Yamada 1990]

Organic solvents:
- urea (urea-induced unfolding of the enzyme follows a three-state unfolding model, including a dimer intermediate. The first transition is strongly pH-dependent but pressure-independent. The second transition shows the opposite pattern); Shewanella benthica, Shewanella oneidensis [Ohmae 2018]

References:
[Yamada 1990] Yamada, T.; Akutsu, N.; Miyazaki, K.; Kakinuma, K.; Yoshida, M.; Oshima, T. Purification, catalytic properties, and thermal stability of threo-Ds-3-isopropylmalate dehydrogenase coded by leuB gene from an extreme thermophile, Thermus thermophilus strain HB8 (1990), J. Biochem., 108, 449-456.
[Kohlhaw 1988] Kohlhaw, G.B. beta-Isopropylmalate dehydrogenase from yeast (1988), Methods Enzymol., 166, 429-435.
[Hamasawa 1987] Hamasawa, K.; Kobayashi, Y.; Harada, S.; Yoda, K.; Yamasaki, M.; Tamura, G. Molecular cloning and nucleotide sequence of the 3-isopropylmalate dehydrogenase gene of Candida utilis (1987), J. Gen. Microbiol., 133, 1089-1097.
[Sekiguchi 1986b] Sekiguchi, T.; Ortega-Cesena, J.; Nosoh, Y.; Ohashi, S.; Tsuda, K.; Kanaya, S. DNA and amino-acid sequences of 3-isopropylmalate dehydrogenase of Bacillus coagulans. Comparison with the enzymes of Saccharomyces cerevisiae and Thermus thermophilus (1986), Biochim. Biophys. Acta, 867, 36-44.
[Sekiguchi 1984] Sekiguchi, T.; Harada, Y.; Shishido, K.; Nosoh, Y. Cloning of beta-isopropylmalate dehydrogenase gene from Bacillus coagulans in Escherichia coli and purification and properties of the enzyme (1984), Biochim. Biophys. Acta, 788, 267-273.
[Tanaka 1981] Tanaka, T.; Kawano, N.; Oshima, T. Cloning of 3-isopropylmalate dehydrogenase gene of an extreme thermophile and partial purification of the gene product (1981), Biochemistry, 89, 677-682.
[Hsu 1980] Hsu, Y.P.; Kohlhaw, G.B. Leucine biosynthesis in Saccharomyces cerevisiae. Purification and characterization of beta-isopropylmalate dehydrogenase (1980), J. Biol. Chem., 255, 7255-7260.
[Parsons 1970] Parsons, S.J.; Burns, R.O. beta-Isopropylmalate dehydrogenase (Salmonella typhimurium) (1970), Methods Enzymol., 17A, 793-799.
[Rabin 1969] Rabin, R.; Urbano, C.; Ajl, S.J. Isoenzymes of beta-isopropylmalate dehydrogenase from Pseudomonas aeruginosa (1969), Arch. Biochem. Biophys., 134, 259-261.
[Parsons 1969] Parsons, S.J.; Burns, R.O. Purification and properties of beta-isopropylmalate dehydrogenase (1969), J. Biol. Chem., 244, 996-1003.
[Burns 1963] Burns, R.O.; Umbarger, H.E.; Gross, S.R. The biosythesis of leucine. III. The conversation of alpha-hydroxy-beta-carboxyisocaproate to alpha-ketoisocaproate (1963), Biochemistry, 2, 1053-1058.
[Dean 1995] Dean, A.M.; Dvorak, L. The role of glutamate 87 in the kinetic mechanism of Thermus thermophilus isopropylmalate dehydrogenase (1995), Protein Sci., 4, 2156-2167.
[Suzuki 2001] Suzuki, T.; Yasugi, M.; Arisaka, F.; Yamagishi, A.; Oshima, T. Adaptation of a thermophilic enzyme, 3-isopropylmalate dehydrogenase, to low temperatures (2001), Protein Eng., 14, 85-91.
[Aoshima 1997] Aoshima, M.; Oshima, T. Stabilization of Escherichia coli isopropylmalate dehydrogenase by single amino acid substitution (1997), Protein Eng., 10, 249-254.
[Qu 2001] Qu, C.; Akanuma, S.; Tanaka, N.; Moriyama, H.; Oshima, T. Design, X-ray crystallography, molecular modelling and thermal stability studies of mutant enzymes at site 172 of 3-isopropylmalate dehydrogenase from Thermus thermophilus (2001), Acta Crystallogr. Sect. D, 57, 225-232.
[Yoda 1995] Yoda, E.; Anraku, Y.; Kirino, H.; Wakagi, T.; Oshima, T. Purification and characterization of 3-isopropylmalate dehydrogenase from a thermoacidophilic archaebacterium Sulfolobus sp. strain 7 (1995), FEMS Microbiol. Lett., 131, 243-247.
[Kawaguchi 1993] Kawaguchi, H.; Inagaki, K.; Kuwata, Y.; Tanaka, H.; Tano, T. 3-Isopropylmalate dehydrogenase from chemolithoautotroph Thiobacillus ferrooxidans: DNA sequence, enzyme purification, and characterization (1993), J. Biochem., 114, 370-377.
[Wallon 1997b] Wallon, G.; Yamamoto, K.; Kirino, H.; Yamagishi, A.; Lovett, S.T.; Petsko, G.A.; Oshima, T. Purification, catalytic properties and thermostability of 3-isopropylmalate dehydrogenase from Escherichia coli (1997), Biochim. Biophys. Acta, 1337, 105-112.
[Moriyma 1995] Moriyma, H.; Onodera, K.; Sakurai, M.; Tanaka, N.; Kirino-Kagawa, H.; Oshima, T.; Katsube, Y. The crystal structures of mutated 3-isopropylmalate dehydrogenase from Thermus thermophilus HB8 and their relationship to the thermostability of the enzyme (1995), J. Biochem., 117(2), 408-413.
[Suzuki 2002] Suzuki, T.; Yasugi, M.; Arisaka, F.; Oshima, T.; Yamagishi, A. Cold-adaptation mechanism of mutant enzymes of 3-isopropylmalate dehydrogenase from Thermus thermophilus (2002), Protein Eng., 15, 471-476.
[Ohkuri 2003] Ohkuri, T.; Yamagishi, A. Increased thermal stability against irreversible inactivation of 3-isopropylmalate dehydrogenase induced by decreased van der Waals volume at the subunit interface (2003), Protein Eng., 16, 615-621.
[Watanabe 2006a] Watanabe, K.; Yamagishi, A. The effects of multiple ancestral residues on the Thermus thermophilus 3-isopropylmalate dehydrogenase (2006), FEBS Lett., 580, 3867-3871.
[Watanabe 2006b] Watanabe, K.; Ohkuri, T.; Yokobori, S.; Yamagishi, A. Designing thermostable proteins: ancestral mutants of 3-isopropylmalate dehydrogenase designed by using a phylogenetic tree (2006), J. Mol. Biol., 355, 664-674.
[Kalinina 2006] Kalinina, O.V.; Gelfand, M.S. Amino acid residues that determine functional specificity of NADP- and NAD-dependent isocitrate and isopropylmalate dehydrogenases (2006), Proteins, 64, 1001-1009.
[Suzuki 1997] Suzuki, T.; Inoki, Y.; Yamagishi, A.; Iwasaki, T.; Wakagi, T.; Oshima, T. Molecular and phylogenetic characterization of isopropylmalate dehydrogenase of a thermoacidophilic archaeon, Sulfolobus sp. strain 7 (1997), J. Bacteriol., 179, 1174-1179.
[Drevland 2007] Drevland, R.M.; Waheed, A.; Graham, D.E. Enzymology and evolution of the pyruvate pathway to 2-oxobutyrate in Methanocaldococcus jannaschii (2007), J. Bacteriol., 189, 4391-4400.
[Lee 2008] Lee, C.K.; Cary, S.C.; Murray, A.E.; Daniel, R.M. Enzymic approach to eurythermalism of Alvinella pompejana and its episymbionts (2008), Appl. Environ. Microbiol., 74, 774-782.
[Graczer 2007] Graczer, E.; Varga, A.; Hajdu, I.; Melnik, B.; Szilagyi, A.; Semisotnov, G.; Zavodszky, P.; Vas, M. Rates of unfolding, rather than refolding, determine thermal stabilities of thermophilic, mesophilic, and psychrotrophic 3-isopropylmalate dehydrogenases (2007), Biochemistry, 46, 11536-11549.
[Ohkuri 2007] Ohkuri, T.; Yamagishi, A. The effects of mutations at position 253 on the thermostability of the Bacillus subtilis 3-isopropylmalate dehydrogenase subunit interface (2007), J. Biochem., 141, 791-797.
[Graczer 2009] Graczer, E.; Varga, A.; Melnik, B.; Semisotnov, G.; Zavodszky, P.; Vas, M. Symmetrical refolding of protein domains and subunits: example of the dimeric two-domain 3-isopropylmalate dehydrogenases (2009), Biochemistry, 48, 1123-1134.
[Hajdu 2009] Hajdu, I.; Szilagyi, A.; Kardos, J.; Zavodszky, P. A link between hinge-bending domain motions and the temperature dependence of catalysis in 3-isopropylmalate dehydrogenase (2009), Biophys. J., 96, 5003-5012.
[Sasaki 2008] Sasaki, M.; Uno, M.; Akanuma, S.; Yamagishi, A. Random mutagenesis improves the low-temperature activity of the tetrameric 3-isopropylmalate dehydrogenase from the hyperthermophile Sulfolobus tokodaii (2008), Protein Eng. Des. Sel., 21, 721-727.
[Suzuki 2010] Suzuki, Y.; Asada, K.; Miyazaki, J.; Tomita, T.; Kuzuyama, T.; Nishiyama, M. Enhancement of latent 3-isopropylmalate dehydrogenase activity of promiscuous homoisocitrate dehydrogenase by directed evolution (2010), Biochem. J., 431, 401-410.
[Nango 2009] Nango, E.; Yamamoto, T.; Kumasaka, T.; Eguchi, T. Crystal structure of 3-isopropylmalate dehydrogenase in complex with NAD(+) and a designed inhibitor (2009), Bioorg. Med. Chem., 17, 7789-7794.
[Kasahara 2009] Kasahara, R.; Sato, T.; Tamegai, H.; Kato, C. Piezo-adapted (2R,3S)-3-isopropylmalate dehydrogenase of the obligate piezophile Shewanella benthica DB21MT-2 isolated from the 11,000-m depth of the Mariana Trench (2009), Biosci. Biotechnol. Biochem., 73, 2541-2543.
[Miyazaki 2001] Miyazaki, J.; Nakaya, S.; Suzuki, T.; Tamakoshi, M.; Oshima, T.; Yamagishi, A. Ancestral residues stabilizing 3-isopropylmalate dehydrogenase of an extreme thermophile: experimental evidence supporting the thermophilic common ancestor hypothesis (2001), J. Biochem., 129, 777-782.
[Graczer 2016] Graczer, E.; Szimler, T.; Garamszegi, A.; Konarev, P.V.; Labas, A.; Olah, J.; Pallo, A.; Svergun, D.I.; Merli, A.; Zavodszky, P.; Weiss, M.S.; Vas, M. Dual role of the active site residues of Thermus thermophilus 3-isopropylmalate dehydrogenase: chemical catalysis and domain closure (2016), Biochemistry, 55, 560-574.
[Hamajima 2014] Hamajima, Y.; Nagae, T.; Watanabe, N.; Kato-Yamada, Y.; Imai, T.; Kato, C. Pressure effects on the chimeric 3-isopropylmalate dehydrogenases of the deep-sea piezophilic Shewanella benthica and the atmospheric pressure-adapted Shewanella oneidensis (2014), Biosci. Biotechnol. Biochem., 78, 469-471.
[Takahashi 2016] Takahashi, K.; Nakanishi, F.; Tomita, T.; Akiyama, N.; Lassak, K.; Albers, S.V.; Kuzuyama, T.; Nishiyama, M. Characterization of two ?-decarboxylating dehydrogenases from Sulfolobus acidocaldarius (2016), Extremophiles, 20, 843-853.
[Lee 2016] Lee, S.G.; Nwumeh, R.; Jez, J.M. Structure and mechanism of isopropylmalate dehydrogenase from Arabidopsis thaliana: insights on leucine and aliphatic glucosinolate biosynthesis (2016), J. Biol. Chem., 291, 13421-13430.
[Kotsuka 1996] Kotsuka, T.; Akanuma, S.; Tomuro, M.; Yamagishi, A.; Oshima, T. Further stabilization of 3-isopropylmalate dehydrogenase of an extreme thermophile, Thermus thermophilus, by a suppressor mutation method (1996), J. Bacteriol., 178, 723-727 .
[Ohmae 2018] Ohmae, E.; Hamajima, Y.; Nagae, T.; Watanabe, N.; Kato, C. Similar structural stabilities of 3-isopropylmalate dehydrogenases from the obligatory piezophilic bacterium Shewanella benthica strain DB21MT-2 and its atmospheric congener S. oneidensis strain MR-1 (2018), Biochim. Biophys. Acta Proteins Proteom., 1866, 680-691 .
[Sharma 2020] Sharma, R.; Sagurthi, S.; Narahari Sastry, G. Elucidating the preference of dimeric over monomeric form for thermal stability of Thermus thermophilus isopropylmalate dehydrogenase A molecular dynamics perspective (2020), J. Mol. Graph. Model., 96, 107530 .
[Furukawa 2020] Furukawa, R.; Toma, W.; Yamazaki, K.; Akanuma, S. Ancestral sequence reconstruction produces thermally stable enzymes with mesophilic enzyme-like catalytic properties (2020), Sci. Rep., 10, 15493 .
[Akanuma 2019] Akanuma, S.; Bessho, M.; Kimura, H.; Furukawa, R.; Yokobori, S.; Yamagishi, A. Establishment of mesophilic-like catalytic properties in a thermophilic enzyme without affecting its thermal stability (2019), Sci. Rep., 9, 9346 .